MNXR179452: RXN-4312

Reaction: 9-ribosyl-trans-zeatin 5'-phosphate (MNXM3375) + phosphate (MNXM9) = 9-ribosyl-trans-zeatin 5'-diphosphate (MNXM3721)
Not balanced or not checked.
Compounds:
- 9-ribosyl-trans-zeatin 5'-phosphate (MNXM3375; chebi:87947), C15H20N5O8P, charge -2, SMILES C/C(=C\CNC1=NC=NC2=C1N=CN2[C@@H]1O[C@H](COP(=O)([O-])[O-])[C@@H](O)[C@H]1O)CO
- phosphate (MNXM9; chebi:43474), HO4P, charge -2, SMILES [H]OP(=O)([O-])[O-]
- 9-ribosyl-trans-zeatin 5'-diphosphate (MNXM3721; chebi:87950), C15H20N5O11P2, charge -3, SMILES C/C(=C\CNC1=NC=NC2=C1N=CN2[C@@H]1O[C@H](COP(=O)([O-])OP(=O)([O-])[O-])[C@@H](O)[C@H]1O)CO

The same reaction in each source database:
- ModelSEED rxn30834 (RXN-4312; reac_765): trans-Zeatin riboside diphosphate = Phosphate + trans-Zeatin riboside monophosphate
